Candidate Homo sapiens genes, from OCR of the figure and alias matching: XIAP, BID, BAX, BAD, CAD

Caption: Activation of the intrinsic apoptosis pathway by CPT. The stabilization of the DNA–Topoisomerase I complex by CPT causes double-strand breaks during replication, which activates the p53-mediated DNA damage response. Activation of p53 regulates the expression of proapoptotic proteins of the Bcl-2 family, promoting mitochondrial permeabilization and the release of cytochrome c. This associates with Apaf-1 and procaspase-9 to form the apoptosome, which triggers the activation of effector caspases and ultimately leads to cell apoptosis
Paper: Camptothecin in Cancer Therapy: Current Challenges and Emerging Strategies with Nanoemulsions. Heber Uriel Pérez-Ortega, et al. Pharmaceutics. 2025 Nov;17(11). PMC12655487, F3
Pathway figure: Activation of the intrinsic apoptosis pathway by CPT
